Amyloid protein synthesis, secretion and assembly

Organism: Bacillus subtilis 168
Source: SubtiWiki functional category

Parent categories: Lifestyles > Exponential and early post-exponential lifestyles > Biofilm formation

Genes and their functions:
- sipW (BSU_24630): biofilm formation
   product: signal peptidase I
   reaction: important for biofilm formation on a solid surface, but not required at an air-liquid interface [PMID 22328672]; Cleavage of hydrophobic, N-terminal signal or leader sequences from tasA and tapA [PMID 10049401, 10559173]
   localization: membrane [PMID 22328672]
- tapA (BSU_24640): biofilm formation
   product: primer for tasA oligomerization
   reaction: binds tasA to initiate tasA oligomerization [PMID 37068239]
   localization: attached to the cell surface (on the outside of the cell), associated with peptidoglycan [PMID 21477127]; secretion requires sipW [PMID 10559173]
- tasA (BSU_24620): biofilm formation
   product: major component of biofilm matrix
   reaction: forms amyloid fibers that bind cells together in the biofilm [PMID 20080671]
   localization: extracellular (signal peptide) [PMID 18957862], secretion requires sipW [PMID 10049401]
